Regulon: Fnr regulon
Organism: Bacillus subtilis subsp. subtilis str. 168
Source: RegPrecise 3
Regulator type: Transcription factor
Regulation mode: activator
Size: 10 genes in 5 operons
Method: comparative genomics reconstruction; positions are relative to the first gene's start codon
Biological process: Anaerobic metabolism
Effector: Oxygen
Regulator family: CRP
Regulator locus tag: BSU37310
Regulog: Fnr - Bacillales

Regulated operons:
Operon arfM
  Site: TGTGAAATACATCACT at -73 (score 5.6)
  arfM (BSU37290): Anaerobic respiration and fermentation modulator
Operon ldh-lctP
  Sites: TGTGAAGTGTTGCACA at -83 (score 4.7); TGTGAAATACTTCACA at -60 (score 6)
  ldh (BSU03050): L-lactate dehydrogenase (EC 1.1.1.27)
  lctP (BSU03060): L-lactate permease
Operon narG-narH-narJ-narI
  Site: TGTGACATAGTTCACA at -81 (score 5.8)
  narG (BSU37280): Respiratory nitrate reductase alpha chain (EC 1.7.99.4)
  narH (BSU37270): Respiratory nitrate reductase beta chain (EC 1.7.99.4)
  narJ (BSU37260): Respiratory nitrate reductase delta chain (EC 1.7.99.4)
  narI (BSU37250): Respiratory nitrate reductase gamma chain (EC 1.7.99.4)
Operon narK-fnr
  Site: TGTGATGTAATTCACA at -80 (score 6)
  narK (BSU37320): Nitrate/nitrite transporter
  fnr (BSU37310): Transcriptional regulator of anaerobic metabolism, FNR family
Operon ywcJ
  Site: TGTGAAATACTTCACA at -64 (score 6)
  ywcJ (BSU38060): Formate/nitrite family of transporters
